KIN1 (SGD:S000002529)
Organism: Saccharomyces cerevisiae S288C
Type: Gene Ontology causal activity model

Annotated activities:
- KIN1 acts in positive regulation of IRE1-mediated unfolded protein response [PMID 25348718]
- KIN1 acts in positive regulation of exocytosis [PMID 15563607]
- KIN1 has protein kinase activity [PMID 16319894]
- KIN1 has protein serine/threonine kinase activity; input SEC9 [PMID 30305396]
- KIN1 has protein serine/threonine kinase activity [PMID 8203145]
Other statements:
- KIN1 (located in cytoplasmic side of plasma membrane) [PMID 8020610]
- KIN1 (located in plasma membrane) [PMID 15563607]